Yohimbine
Homo, Comparative Toxicogenomics Database, MeSH D015016

Yohimbine results in increased expression of protein:
- INS (PMID 1972139)

Effects on cell and tissue processes:
- Yohimbine results in increased regulation of heart rate, in Heart (PMID 2015726)
